Causal activity model. Organism: Danio rerio.

1. activity of hspg2 [mutant phenotype: PMID 33678174]
   is causally upstream of or within embryonic viscerocranium morphogenesis [mutant phenotype: PMID 33678174]

2. activity of hspg2 [mutant phenotype: PMID 33678174]
   is causally upstream of or within neural crest cell differentiation [mutant phenotype: PMID 33678174]

Gene products: hspg2

Model: late stage NCC differentiation and jaw joint formation enabled by hspg2 (D.rerio)